arogenate dehydrogenase [NAD(P)+]
EC 1.3.1.79
Class: Oxidoreductases > Acting on the CH-CH group of donors > With NAD+ or NADP+ as acceptor
Systematic name: L-arogenate:NAD(P)+ oxidoreductase (decarboxylating)
Also called: arogenic dehydrogenase (ambiguous); cyclohexadienyl dehydrogenase; pretyrosine dehydrogenase (ambiguous)

## Reaction
  L-arogenate + NAD(P)+ = L-tyrosine + NAD(P)H + CO2

## Reactions in KEGG
  L-Arogenate + NAD+ <=> L-Tyrosine + CO2 + NADH + H+ (R00732)
  L-Arogenate + NADP+ <=> L-Tyrosine + CO2 + NADPH + H+ (R00733)

## Substrates
  L-arogenate; NAD+; NADP+

## Products
  L-tyrosine; NADH; NADPH; CO2

## Pathways
  Phenylalanine, tyrosine and tryptophan biosynthesis (map00400)
  Metabolic pathways (map01100)

## Comment
  Arogenate dehydrogenases may utilize NAD+ (EC 1.3.1.43), NADP+ (EC 1.3.1.78), or both (EC 1.3.1.79). Enzymes that can utilize both cofactors have been reported from some Proteobacteria, including Burkholderia caryophylli, Burkholderia cepacia, Pseudomonas marginata and Delftia acidovorans.

## History
  EC 1.3.1.79 created 2005

## References
  Byng GS et al. Variable enzymological patterning in tyrosine biosynthesis as a means of determining natural relatedness among the Pseudomonadaceae. J Bacteriol 144:247-57 (1980) PMID:7419490
